Relations of Homo sapiens TRIM17 in Comparative Toxicogenomics Database, through Pathway Commons

TRIM17 is affected by 2-palmitoylglycerol [PMID 37199045]; Resveratrol [PMID 23557933]; benzo[a]pyrene [PMID 27901495]; cadmium atom [PMID 24376830]; cisplatin [PMID 27392435]; rofecoxib [PMID 17070997]; valproic acid [PMID 29154799].